# Anthraniloyl-CoA + 2 H+ <=> Benzoyl-CoA + Ammonia
KEGG reaction R05585

Equation
Anthraniloyl-CoA + 2 H+ <=> Benzoyl-CoA + Ammonia

Compounds
Ammonia (C00014, NH3)
H+ (C00080, H)
Benzoyl-CoA (C00512, C28H40N7O17P3S)
Anthraniloyl-CoA (C02247, C28H41N8O17P3S)

Substrate-product pairs
Benzoyl-CoA / Anthraniloyl-CoA (RC01838)

Pathways
Aminobenzoate degradation (map00627)
Microbial metabolism in diverse environments (map01120)

Enzymes
(EC 1.4.-.-)
